Pathway figure: Exploring candidate biological functions by Boolean Function Networks for Saccharomyces cerevisiae
Paper: Exploring candidate biological functions by Boolean Function Networks for Saccharomyces cerevisiae. Maria Simak, et al. PLoS One. 2017;12(10):e0185475. PMC5628832, Fig 7

Caption: Intermediates of glycolysis are expressed in italic. The names of enzymes whose abundance controls conversion of one intermediate into another are on the right side of arrow.
